Organism: Homo sapiens

Regulation collected from pathway and interaction resources:
1. ABL1 (Tyrosine-protein kinase ABL1) acts on [this gene product] [DOMINO, HINT, PhosphoPoint; PMID 1379745, 17352427]
2. HCK (Tyrosine-protein kinase HCK) acts on [this gene product] [HPRD, PhosphoPoint, SPIKE; PMID 12029088, 17145710]
3. SRC (Proto-oncogene tyrosine-protein kinase Src) acts on [this gene product] [HPRD, PhosphoPoint, SPIKE; PMID 1379745, 16189514]
4. AR (Androgen receptor) regulates transcription of [this gene product] [HTRIdb; PMID 20610535]
5. HIF1A (Hypoxia-inducible factor 1-alpha) regulates transcription of [this gene product] [HTRIdb; PMID 19828020]
6. Binding partners, no direction known: ARHGAP17 [HINT, IntAct; PMID 33961781, 35271311]; CRK [HPRD, SPIKE; PMID 1379745, 16713569]; RHOA [HPRD, SPIKE; PMID 9548756, 16189514]

Intercellular roles and location: intracellular, tight junction, transmembrane

Target: SH3BP1
Identifier: Q9Y3L3
Protein name: SH3 domain-binding protein 1